# Acetylcaranine
KEGG compound C08513
Also called: Belamarine

[Properties]
- Formula: C18H19NO4
- Exact mass: 313.1314
- Mol weight: 313.35

[Classification]
- Phytochemical compounds > Alkaloids > Alkaloids derived from tyrosine > Isoquinoline alkaloids

[Cross-references]
- CAS: 14383-07-4
- PubChem: 10706
- KNApSAcK: C00001557
- NIKKAJI: J13.453H
